Organism: Rattus norvegicus
Source: CORUM 5.0

Subunits:
1. Glra2
2. Glrb

Complex: Glycine receptor (Glra2, Glrb)